Reaction: caffeic acid (MNXM1370996) + H2O2 (MNXM732620) = Acceptor (MNXM8975) + 2 H2O (WATER)
Not balanced or not checked.

The same reaction in each source database:
- SABIO-RK: H2O2 + Caffeate = 2 H2O + Oxidized donor

Names: lignin peroxidase
EC numbers: 1.11.1.14 (lignin peroxidase)
Source identifiers: SABIO-RK 6998
MetaNetX MNXR133113
